Organism: Rattus norvegicus
Source: CORUM 5.0

Subunits:
1. Nploc4
2. Ufd1

Complex: Ufd1-Npl4 complex